Reaction: 3-hydroxy-2-methylpropanoate + H(+) + CoA = 3-hydroxy-2-methylpropanoyl-CoA + H2O
Mass and charge balanced.
Compounds:
- 3-hydroxy-2-methylpropanoate (MNXM1105919; chebi:11805), C4H7O3, charge -1, SMILES CC(CO)C(=O)[O-]
- H(+) (MNXM1; mnx:PROTON), H, charge 1, SMILES [H+]
- CoA (MNXM727276; chebi:57287), C21H32N7O16P3S, charge -4, SMILES CC(C)(COP(=O)([O-])OP(=O)([O-])OC[C@H]1O[C@@H](N2C=NC3=C2N=CN=C3N)[C@H](O)[C@@H]1OP(=O)([O-])[O-])[C@@H](O)C(=O)NCCC(=O)NCCS
- 3-hydroxy-2-methylpropanoyl-CoA (MNXM1364135; chebi:57340), C25H38N7O18P3S, charge -4, SMILES CC(CO)C(=O)SCCNC(=O)CCNC(=O)[C@H](O)C(C)(C)COP(=O)([O-])OP(=O)([O-])OC[C@H]1O[C@@H](N2C=NC3=C2N=CN=C3N)[C@H](O)[C@@H]1OP(=O)([O-])[O-]
- H2O (WATER; mnx:WATER), H2O, charge 0, SMILES [H]O[H]

The same reaction in each source database:
- KEGG: 3-Hydroxy-2-methylpropanoyl-CoA + H2O <=> 3-Hydroxy-2-methylpropanoate + CoA
- MetaCyc: 3-hydroxy-isobutanoyl-CoA + H2O => 3-hydroxy-isobutanoate + H+ + coenzyme A
- Rhea: 3-hydroxy-2-methylpropanoyl-CoA + H2O = 3-hydroxy-2-methylpropanoate + CoA + H(+)
- SABIO-RK: H2O + 3-Hydroxy-2-methylpropanoyl-CoA = Coenzyme A + 3-Hydroxy-2-methylpropanoate
- ModelSEED: H2O + 3-Hydroxyisobutyryl-CoA = CoA + H+ + 3-Hydroxyisobutyrate

Names: 3-hydroxy-2-methylpropanoyl-CoA hydrolase; 3-Hydroxy-2-methylpropanoyl-CoA hydrolase; 3_Hydroxyisobutyryl_CoA_hydrolase; R03352; RXN-13721.m; RXN-13721.x; 3-hydroxyisobutyryl-CoA hydrolase
EC numbers: 3.1.2.4 (3-hydroxyisobutyryl-CoA hydrolase)
Source identifiers: KEGG R03352, MetaCyc RXN-13721, Rhea 20888, SABIO-RK 3159, ModelSEED rxn02406, ModelSEED rxn31836, ModelSEED rxn31838
MetaNetX MNXR148109
